CEP76: pathway-derived functional interactions
Reactome functional interaction network. Organism: Homo sapiens.

CEP76 acts on [catalysis] RAB8A.
CEP76 is acted on by [activation] SEPTIN2.
CEP76 is acted on by [catalysis, same complex, shared input] PLK1.
CEP76 is functionally linked, without direction, to [same complex, shared input] AHI1, AJUBA, B9D1, B9D2, BORA, C2CD3, CC2D2A, CEP164, CEP83, CEP89, FBF1, HMMR, MARK4, MKS1, MZT1, MZT2A, MZT2B, NEDD1, NME7, NPHP1, NPHP4, NUMA1, RAB11A, RAB3IP, RPGRIP1L, SCLT1, TCTN1, TCTN2, TCTN3, TMEM216, TMEM67, TPX2, TTBK2, TUBG1, TUBG2, TUBGCP2, TUBGCP3, TUBGCP4, TUBGCP5, TUBGCP6.
CEP76 is functionally linked, without direction, to [same complex] ACTR1A, AKAP9, ALMS1, AURKA, CCP110, CDK1, CDK5RAP2, CEP131, CEP135, CEP152, CEP162, CEP192, CEP250, CEP290, CEP41, CEP43, CEP57, CEP63, CEP70, CEP72, CEP78, CEP97, CETN2, CKAP5, CLASP1, CNTRL, CPAP, CSNK1D, CSNK1E, DCTN1, DCTN2, DCTN3, DYNC1H1, DYNC1I2, DYNLL1, HAUS1, HAUS2, HAUS3, HAUS4, HAUS5, HAUS6, HAUS7, HAUS8, HSP90AA1, IQCB1, KIF24, MAPRE1, NDE1, NEK2, NINL, ODF2, OFD1, PAFAH1B1, PCM1, PCNT, PLK4, PPP2R1A, PRKACA, PRKAR2B, SDCCAG8, SFI1, SSNA1, TUBA1A, TUBA4A, TUBB, TUBB4A, TUBB4B, YWHAE, YWHAG.